Ywhag: innate immunity interactions
Curated in InnateDB. Organism: Mus musculus.

- Il6 physically interacts with Ywhag (physical interaction; Il6 dna). chromatin immunoprecipitation assays, fibroblast, fibroblast cell line, PMID 16931600
- Mefv interacts with Ywhag (physical association). anti tag coimmunoprecipitation, epithelial cell, embryonic kidney cell line, PMID 27482109
- RPTOR interacts with Ywhag (physical association). anti tag coimmunoprecipitation, embryonic fibroblast cell line, PMID 18439900
- Sh3bp4 interacts with Ywhag (physical association). two hybrid, PMID 19122209
- TSC1 interacts with Ywhag (physical association). pull down, epithelial cell, cervical cancer cell line, PMID 12176984
- TSC2 interacts with Ywhag (physical association). pull down, epithelial cell, cervical cancer cell line, PMID 12176984
- Tnfaip3 physically interacts with Ywhag (physical interaction). chromatin immunoprecipitation assays, fibroblast, fibroblast cell line, PMID 16931600
- Tsc2 interacts with Ywhag (physical association). affinity chromatography technology, brain, PMID 14561707
- Ywhag physically interacts with Ccl5 (physical interaction; Ccl5 dna). chromatin immunoprecipitation assays, fibroblast, fibroblast cell line, PMID 16931600